Dennd2b (MGI:MGI:108517)
GO-CAM causal activity model. Organism: Mus musculus.

Annotated activities:
- Dennd2b acts causally upstream of or within positive regulation of ERK1 and ERK2 cascade [GO_REF:0000008]
Other statements:
- Dennd2b has no recorded location [GO_REF:0000015]